Pathway figure: Metabolic Role of GABA in the Secretory Function of Pancreatic Beta-Cells: Its Hypothetical Implication in Beta-Cell Degradation in Type 2 Diabetes
Paper: Metabolic Role of GABA in the Secretory Function of Pancreatic β-Cells: Its Hypothetical Implication in β-Cell Degradation in Type 2 Diabetes. Jorge Tamarit-Rodriguez, et al. Metabolites. 2023 Jun;13(6). PMC10301494, F3
Text mining of the figure suggests these Homo sapiens genes: ALDH5A1, DECR1, CALR, TRIM21, GLUD1, UGDH, H6PD, CRYL1, ABAT, GAD1, GAD2, ATP8A2

Caption: Postulated metabolic pathway leading to the stimulation of insulin secretion by glucose
